Ortholog: membrane fusion protein, multidrug efflux system
KEGG ortholog K03585
Symbol: acrA, mexA, adeI, smeD, mtrC, cmeA

Pathways:
* beta-Lactam resistance (map01501)
* Cationic antimicrobial peptide (CAMP) resistance (map01503)

Modules:
* Multidrug resistance, efflux pump MexAB-OprM (M00718)

Functional classification:
* KEGG Orthology (KO) > Brite Hierarchies > Protein families: genetic information processing > Chromosome and associated proteins
* KEGG Orthology (KO) > Brite Hierarchies > Protein families: signaling and cellular processes > Transporters
* KEGG Orthology (KO) > Brite Hierarchies > Protein families: signaling and cellular processes > Antimicrobial resistance genes
* Chromosome and associated proteins > Prokaryotic type > Chromosome partitioning proteins > Divisome proteins
* Transporters > Other transporters > Accessory factors involved in transport
* Antimicrobial resistance genes > Gene sets > Multipdrug resistance modules > Multidrug resistance, efflux pump MexAB-OprM

Genes in model organisms:
* Escherichia coli K-12 MG1655: acrA
* Pseudomonas aeruginosa PAO1: mexA, PA4374
* Synechocystis sp. PCC 6803: sll0141, sll1053

Cross-references:
* COG: COG0845
* TC: 8.A.1.6 2.A.6.2

References:
* Kim HM et al. Functional relationships between the AcrA hairpin tip region and the TolC aperture tip region for the formation of the bacterial tripartite efflux pump AcrAB-TolC. J Bacteriol 192:4498-503 (2010) doi:10.1128/JB.00334-10
* Li XZ et al. Role of mexA-mexB-oprM in antibiotic efflux in Pseudomonas aeruginosa. Antimicrob Agents Chemother 39:1948-53 (1995) PMID:8540696
* Eicher T et al. Structural and functional aspects of the multidrug efflux pump AcrB. Biol Chem 390:693-9 (2009) doi:10.1515/BC.2009.090
